Arabidopsis thaliana: enzymatic reactions outside pathways, EC 1.10

Source: AraCyc

Reactions:
- 4 benzenediol + oxygen => 4 benzosemiquinone + 2 H2O (EC 1.10.3.2; LACCASE-RXN)
   enzyme: laccase, encoded by AT1G41830.1, AT5G03260.1, AT2G46570.1, AT2G29130.1, AT5G09360.1, AT5G05390.1, AT5G21100.1, AT3G11300.1, LAC17 (AT5G60020.1), AT1G21850.1, AT1G76160.1, AT5G07130.1, AT2G30210.1, LAC4 (AT2G38080.1), AT3G09220.1, AT5G01050.1, AT5G01190.1, AT2G40370.1, AT4G39830.1, AT1G18140.1, AT5G01040.1, AT5G58910.2; evidence: computational
   enzyme: laccase, encoded by AT5G48100.1; evidence: experimental, PMID 16779554
- 2 L-dopa + oxygen => 2 dopaquinone + 2 H2O (EC 1.10.3; RXN-13061)
   enzyme: L-DOPA oxidase (membrane-bound), encoded by AT3G21405.1; evidence: computational
- an electron-transfer quinol + 2 oxidized c-type cytochrome [out] => an electron-transfer quinone + 2 H+ [in] + 2 reduced c-type cytochrome [out] (EC 1.10.2.2; RXN-15816)
   enzyme: ubiquinol-cytochrome-c reductase<p, encoded by AT2G07727.1; located in mitochondrial membrane; evidence: computational
   enzyme: ubiquinol-cytochrome-c reductase<p, encoded by AT3G16480.1, AT3G02090.2, AT5G13430.1, ATMG00220.1, AT1G51980.1, AT3G27240.1; evidence: computational
   enzyme: AT5G40810.1, gene not recorded; evidence: computational
   enzyme: AT5G13440.1, encoded by AT5G13440.1; evidence: computational
- 4 L-ascorbate + oxygen + 4 H+ => 4 monodehydroascorbate radical + 2 H2O (EC 1.10.3.3; RXN-3541)
   enzyme: L-ascorbate oxidase, encoded by AT4G25240.1, AT5G21105.1, AT1G55570.1, AT4G38420.1, AT4G28090.1, AT4G22010.1, AT1G21860.1, AT1G55560.1, AT4G12420.1, AT3G13400.1, AT4G37160.1, AT5G66920.1, AT3G13390.1, AT5G51480.1, AT5G48450.1, AT1G75790.1; evidence: computational
   enzyme: oxidoreductase, encoded by AT4G39830.1; evidence: computational
   enzyme: ascorbate oxidase, encoded by AT2G23630.2; evidence: computational
   enzyme: L-ascorbate oxidase, encoded by AT5G21100.1; evidence: computational, PMID 8624413
